Curated chemical-gene interactions, Comparative Toxicogenomics Database
Organism: Rattus norvegicus

The compound results in decreased activity of protein:
- Cyp2c11, Cyp3a2, Cyp3a23-3a1 (PMID 9493318)
- Cyp1a2, Cyp2c6 (PMID 9671540)
- Cyp2e1 (PMID 15205388)

The compound affects the expression of protein:
- Cyp1a1, Cyp1a2, Cyp2b1, Cyp2b2 (PMID 9493318)

The compound results in decreased expression of protein:
- Cyp2c11, Cyp3a2, Cyp3a23-3a1 (PMID 9493318)
- Cyp2e1 (PMID 9671540)

Interactions in context:
- the compound inhibits the reaction [Acetone results in increased activity of CYP2E1 protein] (PMID 9851676)
- the compound inhibits the reaction [CYP2E1 protein affects the metabolism of Trichloroethylene] (PMID 7871537)
- the compound inhibits the reaction [CYP2E1 protein affects the metabolism of Vinyl Chloride] (PMID 7871537)

Compound: 1,2-dichloroethylene (MeSH C035384)
